Sucrose (part 1 of 2)
Rattus norvegicus, Comparative Toxicogenomics Database, MeSH D013395

Sucrose results in increased expression of mRNA:
- Si, Slc2a2, Slc2a5, Slc5a1 (PMID 10222385)
- G6pc1 (PMID 12514263)
- Itgb6 (PMID 27470987)
- Lct (PMID 11242478)
- Scd (PMID 22413010)

Sucrose results in decreased expression of protein:
- Nos3, Prkg1 (PMID 17215582)
- Cyp1a1 (PMID 12680239)

Sucrose results in decreased phosphorylation of protein:
- Gsk3a (PMID 12514263)
- Vasp (PMID 17215582)

Sucrose results in increased activity of protein:
- Gsta1 (PMID 27470987)
- Scd (PMID 22413010)

Sucrose results in increased phosphorylation of protein:
- Creb1 (PMID 12514263)

Sucrose results in decreased activity of protein:
- CYP1A (PMID 12680239)

Sucrose results in decreased expression of mRNA:
- Itgav (PMID 27470987)

Sucrose results in increased expression of protein:
- Slc5a1 (PMID 8048533)

Interactions in context:
- Biological Products inhibits the reaction [[Dietary Fats co-treated with Sucrose] results in increased expression of ACACA mRNA] (PMID 31175915)
- [Dietary Fats co-treated with Sucrose] results in increased expression of ACACA mRNA (PMID 31175915)
- [Dietary Fats co-treated with Sucrose] results in increased expression of and results in increased activity of ACACA protein (PMID 39746502)
- Metformin inhibits the reaction [[Dietary Fats co-treated with Sucrose] results in increased activity of ACACA protein] (PMID 39746502)
- oxymatrine inhibits the reaction [[Dietary Fats co-treated with Sucrose] results in increased activity of ACACA protein] (PMID 39746502)
- Sucrose inhibits the reaction [AGT protein binds to and results in increased localization of AGTR1A protein] (PMID 18267125)
- Sucrose inhibits the reaction [[AGT protein binds to and results in increased localization of AGTR1A protein] which results in increased expression of PTGS2 protein] (PMID 18267125)
- [Dietary Fats co-treated with Sucrose] results in increased expression of ALPL protein (PMID 30461321)
- gamma-sitosterol inhibits the reaction [[Dietary Fats co-treated with Sucrose] results in increased expression of ALPL protein] (PMID 30461321)
- [Dietary Fats co-treated with Sucrose] results in increased expression of ALT protein (PMID 31175915)
- [Dietary Fats co-treated with Sucrose] results in increased expression of BAX mRNA (PMID 39986364)
- [Dietary Fats co-treated with Sucrose] results in increased expression of BAX protein (PMID 39986364)
- [gamma-sitosterol co-treated with Dietary Fats co-treated with Sucrose] results in increased expression of BAX mRNA (PMID 39986364)
- [gamma-sitosterol co-treated with Dietary Fats co-treated with Sucrose] results in increased expression of BAX protein (PMID 39986364)
- [Metformin co-treated with Dietary Fats co-treated with Sucrose] results in increased expression of BAX mRNA (PMID 39986364)
- Metformin inhibits the reaction [[Dietary Fats co-treated with Sucrose] results in increased expression of BAX protein] (PMID 39986364)
- [Dietary Fats co-treated with Sucrose] results in decreased expression of BCL2 mRNA (PMID 39986364)
- [gamma-sitosterol co-treated with Dietary Fats co-treated with Sucrose] results in decreased expression of BCL2 mRNA (PMID 39986364)
- [Metformin co-treated with Dietary Fats co-treated with Sucrose] results in decreased expression of BCL2 mRNA (PMID 39986364)
- [Dietary Fats co-treated with Sucrose] results in decreased activity of CAT protein (PMID 30461321, 39986364)
- gamma-sitosterol inhibits the reaction [[Dietary Fats co-treated with Sucrose] results in decreased activity of CAT protein] (PMID 30461321, 39986364)
- Metformin inhibits the reaction [[Dietary Fats co-treated with Sucrose] results in decreased activity of CAT protein] (PMID 39986364)
- [Sucrose co-treated with Orotic Acid] results in increased expression of CYP4A1 mRNA (PMID 15670589)
- [Sucrose co-treated with Orotic Acid] results in increased expression of CYP4A2 mRNA (PMID 15670589)
- Resveratrol inhibits the reaction [[Sucrose co-treated with Dietary Fats] results in decreased expression of FAS mRNA] (PMID 23127599)
- Resveratrol inhibits the reaction [[Sucrose co-treated with Dietary Fats] results in decreased expression of FAS protein] (PMID 23127599)
- [Sucrose co-treated with Dietary Fats] results in decreased expression of FAS mRNA (PMID 23127599)
- [Sucrose co-treated with Dietary Fats] results in decreased expression of FAS protein (PMID 23127599)
- [Dietary Fats co-treated with Sucrose] results in increased expression of and results in increased activity of FASN protein (PMID 39746502)
- Metformin inhibits the reaction [[Dietary Fats co-treated with Sucrose] results in increased activity of FASN protein] (PMID 39746502)
- oxymatrine inhibits the reaction [[Dietary Fats co-treated with Sucrose] results in increased activity of FASN protein] (PMID 39746502)
- [Dietary Fats co-treated with Sucrose] results in increased expression of GOT1 protein (PMID 30461321)
- gamma-sitosterol inhibits the reaction [[Sucrose co-treated with Dietary Fats] results in increased expression of GOT1 protein] (PMID 30461321)
- Biological Products inhibits the reaction [[Dietary Fats co-treated with Sucrose] results in increased expression of GPT protein] (PMID 31175915)
- [Dietary Fats co-treated with Sucrose] results in increased activity of GPT protein (PMID 39746502)
- [Dietary Fats co-treated with Sucrose] results in increased expression of GPT protein (PMID 30461321)
- gamma-sitosterol inhibits the reaction [[Dietary Fats co-treated with Sucrose] results in increased expression of GPT protein] (PMID 30461321)
- Metformin inhibits the reaction [[Dietary Fats co-treated with Sucrose] results in increased activity of GPT protein] (PMID 39746502)
- oxymatrine inhibits the reaction [[Dietary Fats co-treated with Sucrose] results in increased activity of GPT protein] (PMID 39746502)
- [Dietary Fats co-treated with Sucrose] results in decreased activity of GPX1 protein (PMID 30461321)
- gamma-sitosterol inhibits the reaction [[Dietary Fats co-treated with Sucrose] results in decreased activity of GPX1 protein] (PMID 30461321)
- Sucrose inhibits the reaction [Tobacco Smoke Pollution results in increased activity of GPX1 protein] (PMID 27470987)
- [Dietary Fats co-treated with Sucrose] results in decreased activity of GSR protein (PMID 30461321)
- gamma-sitosterol inhibits the reaction [[Dietary Fats co-treated with Sucrose] results in decreased activity of GSR protein] (PMID 30461321)
- [Tobacco Smoke Pollution co-treated with Sucrose] results in increased activity of GSR protein (PMID 27470987)
- Tobacco Smoke Pollution inhibits the reaction [Sucrose results in increased activity of GSTA1 protein] (PMID 27470987)
- Biological Products inhibits the reaction [[Dietary Fats co-treated with Sucrose] results in increased expression of HMGCR mRNA] (PMID 31175915)
- [Dietary Fats co-treated with Sucrose] results in increased expression of HMGCR mRNA (PMID 31175915)
- [Dietary Fats co-treated with Sucrose] results in increased expression of HMGCR protein (PMID 31175915)
- [Dietary Fats co-treated with Sucrose] results in decreased expression of HMOX1 mRNA (PMID 39986364)
- gamma-sitosterol inhibits the reaction [[Dietary Fats co-treated with Sucrose] results in decreased expression of HMOX1 mRNA] (PMID 39986364)
- Metformin inhibits the reaction [[Dietary Fats co-treated with Sucrose] results in decreased expression of HMOX1 mRNA] (PMID 39986364)
- [Dietary Fats co-treated with Sucrose] results in decreased expression of IGF1R protein (PMID 30461321)
- gamma-sitosterol inhibits the reaction [[Dietary Fats co-treated with Sucrose] results in decreased expression of IGF1R protein] (PMID 30461321)
- [Dietary Fats co-treated with Sucrose] results in increased expression of IL1B protein (PMID 39986364)
- gamma-sitosterol inhibits the reaction [[Dietary Fats co-treated with Sucrose] results in increased expression of IL1B protein] (PMID 39986364)
- Metformin inhibits the reaction [[Dietary Fats co-treated with Sucrose] results in increased expression of IL1B protein] (PMID 39986364)
- [Dietary Fats co-treated with Sucrose] results in increased expression of IL6 protein (PMID 39986364)
- gamma-sitosterol inhibits the reaction [[Dietary Fats co-treated with Sucrose] results in increased expression of IL6 protein] (PMID 39986364)
- Metformin inhibits the reaction [[Dietary Fats co-treated with Sucrose] results in increased expression of IL6 protein] (PMID 39986364)
- [Dietary Fats co-treated with Sucrose] affects the expression of INS1 protein (PMID 24338341)
- [Dietary Fats co-treated with Sucrose] results in increased expression of INS1 protein (PMID 39986364)
- gamma-sitosterol inhibits the reaction [[Dietary Fats co-treated with Sucrose] results in increased expression of INS1 protein] (PMID 39986364)
- Quercetin affects the reaction [[Dietary Fats co-treated with Sucrose] affects the expression of INS1 protein] (PMID 24338341)
- [Tobacco Smoke Pollution co-treated with Sucrose] results in decreased expression of ITGAV mRNA (PMID 27470987)
- Resveratrol inhibits the reaction [[Sucrose co-treated with Dietary Fats] results in decreased expression of LDLR mRNA] (PMID 23127599)
- Resveratrol inhibits the reaction [[Sucrose co-treated with Dietary Fats] results in decreased expression of LDLR protein] (PMID 23127599)
- [Sucrose co-treated with Dietary Fats] results in decreased expression of LDLR mRNA (PMID 23127599)
- [Sucrose co-treated with Dietary Fats] results in decreased expression of LDLR protein (PMID 23127599)
- Sucrose results in increased phosphorylation of and results in increased activity of MAPK1 protein (PMID 18267125)
- Sucrose results in increased phosphorylation of and results in increased activity of MAPK3 protein (PMID 18267125)
- [Dietary Fats co-treated with Sucrose] results in decreased expression of NFE2L2 mRNA (PMID 39986364)
- [Dietary Fats co-treated with Sucrose] results in decreased expression of NFE2L2 protein (PMID 39986364)
- [gamma-sitosterol co-treated with Dietary Fats co-treated with Sucrose] results in decreased expression of NFE2L2 mRNA (PMID 39986364)
- gamma-sitosterol inhibits the reaction [[Dietary Fats co-treated with Sucrose] results in decreased expression of NFE2L2 protein] (PMID 39986364)
- [Metformin co-treated with Dietary Fats co-treated with Sucrose] results in decreased expression of NFE2L2 protein (PMID 39986364)
- Metformin inhibits the reaction [[Dietary Fats co-treated with Sucrose] results in decreased expression of NFE2L2 mRNA] (PMID 39986364)
- [Dietary Fats co-treated with Sucrose] results in increased expression of NOS2 mRNA (PMID 39986364)
- gamma-sitosterol inhibits the reaction [[Dietary Fats co-treated with Sucrose] results in increased expression of NOS2 mRNA] (PMID 39986364)
- Metformin inhibits the reaction [[Dietary Fats co-treated with Sucrose] results in increased expression of NOS2 mRNA] (PMID 39986364)
- Chromium inhibits the reaction [Sucrose results in decreased expression of NOS3 protein] (PMID 17215582)
- [Dietary Fats co-treated with Sucrose] results in decreased expression of NQO1 mRNA (PMID 39986364)
- [gamma-sitosterol co-treated with Dietary Fats co-treated with Sucrose] results in decreased expression of NQO1 mRNA (PMID 39986364)
- [Metformin co-treated with Dietary Fats co-treated with Sucrose] results in decreased expression of NQO1 mRNA (PMID 39986364)
- [Dietary Fats co-treated with Sucrose] results in increased expression of NR1H3 protein (PMID 39746502)
- Metformin inhibits the reaction [[Dietary Fats co-treated with Sucrose] results in increased expression of NR1H3 protein] (PMID 39746502)
- oxymatrine inhibits the reaction [[Dietary Fats co-treated with Sucrose] results in increased expression of NR1H3 protein] (PMID 39746502)
- Biological Products inhibits the reaction [[Dietary Fats co-treated with Sucrose] results in increased expression of PCK1 mRNA] (PMID 31175915)
- [Dietary Fats co-treated with Sucrose] results in increased expression of PCK1 mRNA (PMID 31175915)
- [Dietary Fats co-treated with Sucrose] results in increased expression of PLIN2 protein (PMID 39746502)
- Metformin inhibits the reaction [[Dietary Fats co-treated with Sucrose] results in increased expression of PLIN2 protein] (PMID 39746502)
- oxymatrine inhibits the reaction [[Dietary Fats co-treated with Sucrose] results in increased expression of PLIN2 protein] (PMID 39746502)
- [Sucrose co-treated with Orotic Acid] results in decreased expression of PPARA protein (PMID 15670589)
- Biological Products inhibits the reaction [[Dietary Fats co-treated with Sucrose] results in decreased expression of PRKAA2 mRNA] (PMID 31175915)
- [Dietary Fats co-treated with Sucrose] results in decreased expression of PRKAA2 mRNA (PMID 31175915)
- [Sucrose co-treated with Orotic Acid] results in decreased expression of RXRA protein (PMID 15670589)
- Resveratrol inhibits the reaction [[Sucrose co-treated with Dietary Fats] results in decreased expression of SCARB1 mRNA] (PMID 23127599)
- Resveratrol inhibits the reaction [[Sucrose co-treated with Dietary Fats] results in decreased expression of SCARB1 protein] (PMID 23127599)
- [Sucrose co-treated with Dietary Fats] results in decreased expression of SCARB1 mRNA (PMID 23127599)
- [Sucrose co-treated with Dietary Fats] results in decreased expression of SCARB1 protein (PMID 23127599)
- [Dietary Fats co-treated with Sucrose] results in increased expression of SCD protein (PMID 39746502)
- Metformin inhibits the reaction [[Dietary Fats co-treated with Sucrose] results in increased expression of SCD protein] (PMID 39746502)
- oxymatrine inhibits the reaction [[Dietary Fats co-treated with Sucrose] results in increased expression of SCD protein] (PMID 39746502)
- [Dietary Fats co-treated with Sucrose] results in increased expression of SERPINE1 mRNA (PMID 39986364)
- gamma-sitosterol inhibits the reaction [[Dietary Fats co-treated with Sucrose] results in increased expression of SERPINE1 mRNA] (PMID 39986364)
- Metformin inhibits the reaction [[Dietary Fats co-treated with Sucrose] results in increased expression of SERPINE1 mRNA] (PMID 39986364)
- [Dietary Fats co-treated with Sucrose] results in decreased expression of and results in decreased activity of SIRT1 protein (PMID 39746502)
- [Dietary Fats co-treated with Sucrose] results in decreased expression of SIRT1 mRNA (PMID 39986364)
- [Dietary Fats co-treated with Sucrose] results in decreased expression of SIRT1 protein (PMID 39986364)
- [gamma-sitosterol co-treated with Dietary Fats co-treated with Sucrose] results in decreased expression of SIRT1 protein (PMID 39986364)
- gamma-sitosterol inhibits the reaction [[Dietary Fats co-treated with Sucrose] results in decreased expression of SIRT1 mRNA] (PMID 39986364)
- Metformin inhibits the reaction [[Dietary Fats co-treated with Sucrose] results in decreased expression of and results in decreased activity of SIRT1 protein] (PMID 39746502)
- Metformin inhibits the reaction [[Dietary Fats co-treated with Sucrose] results in decreased expression of SIRT1 mRNA] (PMID 39986364)
- Metformin inhibits the reaction [[Dietary Fats co-treated with Sucrose] results in decreased expression of SIRT1 protein] (PMID 39986364)
- oxymatrine inhibits the reaction [[Dietary Fats co-treated with Sucrose] results in decreased expression of and results in decreased activity of SIRT1 protein] (PMID 39746502)
- [Dietary Fats co-treated with Sucrose] results in decreased expression of SLC2A4 protein (PMID 30461321)
- gamma-sitosterol inhibits the reaction [[Dietary Fats co-treated with Sucrose] results in decreased expression of SLC2A4 protein] (PMID 30461321)
- [Dietary Fats co-treated with Sucrose] results in decreased activity of SOD1 protein (PMID 30461321)
- gamma-sitosterol inhibits the reaction [[Dietary Fats co-treated with Sucrose] results in decreased activity of SOD1 protein] (PMID 30461321)
- Sucrose inhibits the reaction [Copper inhibits the reaction [Trientine results in decreased activity of SOD1 protein]] (PMID 22362149)
- Biological Products inhibits the reaction [[Dietary Fats co-treated with Sucrose] results in increased expression of SREBF1 mRNA] (PMID 31175915)
- Biological Products inhibits the reaction [[Dietary Fats co-treated with Sucrose] results in increased expression of SREBF1 protein] (PMID 31175915)
- [Dietary Fats co-treated with Sucrose] results in increased expression of SREBF1 mRNA (PMID 31175915)
- [Dietary Fats co-treated with Sucrose] results in increased expression of SREBF1 protein (PMID 31175915, 39746502)
- Metformin inhibits the reaction [[Dietary Fats co-treated with Sucrose] results in increased expression of SREBF1 protein] (PMID 39746502)
- oxymatrine inhibits the reaction [[Dietary Fats co-treated with Sucrose] results in increased expression of SREBF1 protein] (PMID 39746502)
- [Dietary Fats co-treated with Sucrose] results in decreased phosphorylation of STK11 protein (PMID 39746502)
- Metformin inhibits the reaction [[Dietary Fats co-treated with Sucrose] results in decreased phosphorylation of STK11 protein] (PMID 39746502)
- oxymatrine inhibits the reaction [[Dietary Fats co-treated with Sucrose] results in decreased phosphorylation of STK11 protein] (PMID 39746502)
- Sucrose inhibits the reaction [TAC1 protein affects the localization of TACR1 protein] (PMID 7524481)
- [Dietary Fats co-treated with Sucrose] results in increased expression of TGFB1 mRNA (PMID 39986364)
- [Dietary Fats co-treated with Sucrose] results in increased expression of TGFB1 protein (PMID 39986364)
- gamma-sitosterol inhibits the reaction [[Dietary Fats co-treated with Sucrose] results in increased expression of TGFB1 mRNA] (PMID 39986364)
- gamma-sitosterol inhibits the reaction [[Dietary Fats co-treated with Sucrose] results in increased expression of TGFB1 protein] (PMID 39986364)
- Metformin inhibits the reaction [[Dietary Fats co-treated with Sucrose] results in increased expression of TGFB1 mRNA] (PMID 39986364)
- Metformin inhibits the reaction [[Dietary Fats co-treated with Sucrose] results in increased expression of TGFB1 protein] (PMID 39986364)
- [Dietary Fats co-treated with Sucrose] results in increased expression of TNF protein (PMID 39986364)
- gamma-sitosterol inhibits the reaction [[Dietary Fats co-treated with Sucrose] results in increased expression of TNF protein] (PMID 39986364)
- Metformin inhibits the reaction [[Dietary Fats co-treated with Sucrose] results in increased expression of TNF protein] (PMID 39986364)
- [Dietary Fats co-treated with Sucrose] results in increased expression of TP53 mRNA (PMID 39986364)
- Metformin inhibits the reaction [[Dietary Fats co-treated with Sucrose] results in increased expression of TP53 mRNA] (PMID 39986364)
- Chromium inhibits the reaction [Sucrose results in decreased phosphorylation of VASP protein] (PMID 17215582)
- [Dietary Fats co-treated with Sucrose] results in increased expression of VCAM1 mRNA (PMID 39986364)
- [gamma-sitosterol co-treated with Dietary Fats co-treated with Sucrose] results in increased expression of VCAM1 mRNA (PMID 39986364)
- Metformin inhibits the reaction [[Dietary Fats co-treated with Sucrose] results in increased expression of VCAM1 mRNA] (PMID 39986364)

Effects on cell and tissue processes:
- [Dietary Fats co-treated with Sucrose] results in increased acetyl-CoA carboxylase activity, in Liver (PMID 39746502)
- [[Dietary Fats co-treated with Sucrose] results in increased acetyl-CoA carboxylase activity] which results in increased activity of ACACA protein, in Liver (PMID 39746502)
- Metformin inhibits the reaction [[Dietary Fats co-treated with Sucrose] results in increased acetyl-CoA carboxylase activity], in Liver (PMID 39746502)
- Metformin inhibits the reaction [[[Dietary Fats co-treated with Sucrose] results in increased acetyl-CoA carboxylase activity] which results in increased expression of and results in increased activity of ACACA protein], in Liver (PMID 39746502)
- oxymatrine inhibits the reaction [[Dietary Fats co-treated with Sucrose] results in increased acetyl-CoA carboxylase activity], in Liver (PMID 39746502)
- oxymatrine inhibits the reaction [[[Dietary Fats co-treated with Sucrose] results in increased acetyl-CoA carboxylase activity] which results in increased expression of and results in increased activity of ACACA protein], in Liver (PMID 39746502)
- [Dietary Fats co-treated with Sucrose] results in decreased AMP-activated protein kinase activity, in Liver (PMID 39746502)
- Metformin inhibits the reaction [[Dietary Fats co-treated with Sucrose] results in decreased AMP-activated protein kinase activity], in Liver (PMID 39746502)
